Aglepristone (INN)
KEGG drug D07096
Also called: Alizine (TN)

## Properties
- Formula: C29H37NO2
- Exact mass: 431.2824
- Mol weight: 431.61

## Efficacy
- Abortifacient (veterinary), Progesterone receptor antagonist

## Targets
- NR3C3 (PGR)

## Pathways of the targets
- Oocyte meiosis (hsa04114)
- Progesterone-mediated oocyte maturation (hsa04914)
- Estrogen signaling pathway (hsa04915)

## Class
- Hormonal agent
- DG01667  Progesterone receptor antagonist

## Classification
- Drug groups > Hormonal agent > DG01667  Progesterone receptor antagonist
- Target-based classification of drugs > Nuclear receptors > Estrogen like receptors > 3-Ketosteroid receptor > NR3C3 (PGR)

## Cross-references
- CAS: 124478-60-0
- PubChem: 51091437
- LigandBox: D07096
